Reaction: pyrimidine + alpha-D-ribofuranose 5-phosphate + H(+) = Pyrimidine 5'-nucleotide + H2O
Mass and charge balanced.
Compounds:
- pyrimidine (MNXM1094080; chebi:16898), C4H4N2, charge 0, SMILES C1=CN=CN=C1
- alpha-D-ribofuranose 5-phosphate (MNXM1363910; chebi:18189), C5H11O8P, charge 0, SMILES O=P(O)(O)OC[C@H]1O[C@H](O)[C@H](O)[C@@H]1O
- H(+) (MNXM1; mnx:PROTON), H, charge 1, SMILES [H+]
- Pyrimidine 5'-nucleotide (MNXM79937; keggC:C03536), C9H14N2O7P, charge 1, SMILES O=P(O)(O)OC[C@H]1O[C@@H]([N+]2=CC=CN=C2)[C@H](O)[C@@H]1O
- H2O (WATER; mnx:WATER), H2O, charge 0, SMILES [H]O[H]

The same reaction in each source database:
- KEGG: Pyrimidine 5'-nucleotide + H2O <=> Pyrimidine + D-Ribose 5-phosphate + H+
- ModelSEED: H2O + Pyrimidine 5'-nucleotide = H+ + ribose-5-phosphate + Pyrimidine
- ModelSEED: H2O + Pyrimidine 5'-nucleotide = H+ + Pyrimidine + alpha-D-Ribose 5-phosphate

Names: pyrimidine-5'-nucleotide phosphoribo(deoxyribo)hydrolase; Pyrimidine-5'-nucleotide phosphoribo(deoxyribo)hydrolase; R02171; pyrimidine-5'-nucleotide nucleosidase
EC numbers: 3.2.2.10 (pyrimidine-5'-nucleotide nucleosidase)
Source identifiers: KEGG R02171, ModelSEED rxn01562, ModelSEED rxn15312
MetaNetX MNXR143483
